MNXR156305: Exchange of 17Alpha-Hydroxyprogesterone

Reaction: 17alpha-hydroxyprogesterone (MNXM730450) [side 1] = 17alpha-hydroxyprogesterone (MNXM730450) [side 2]
Mass and charge balanced. Transport between compartments.
Compounds:
- 17alpha-hydroxyprogesterone (MNXM730450; chebi:17252), C21H30O3, charge 0, SMILES CC(=O)[C@@]1(O)CC[C@H]2[C@@H]3CCC4=CC(=O)CC[C@]4(C)[C@H]3CC[C@@]21C

The same reaction in each source database:
- BiGG EX_17ahprgstrn_e (Exchange of 17Alpha-Hydroxyprogesterone): 17alpha-Hydroxyprogesterone [model boundary] = 17alpha-Hydroxyprogesterone [extracellular]
